Published model iJS747: Transport, extracellular
Organism: Geobacter sulfurreducens PCA
9 reactions and 16 genes.
The model file names no subsystems; reactions are grouped by the subsystem or pathway that their identifiers have in BiGG, VMH, KEGG or MetaCyc, so a group may be only a fragment of its pathway.

- co2 [extracellular] ⇌ co2 [cytoplasm]. CO2 transport out via diffusion, no gene assigned.
- atp [cytoplasm] + cobalt2 [extracellular] + h2o [cytoplasm] → adp [cytoplasm] + cobalt2 [cytoplasm] + h [cytoplasm] + pi [cytoplasm]. Cobalt transport via ABC system, encoded by (GSU1280 and GSU1279 and GSU1281) or (GSU3001 and GSU3004 and GSU3002).
- glyclt [extracellular] + h [extracellular] ⇌ glyclt [cytoplasm] + h [cytoplasm]. glycolate transport via proton symport, reversible, encoded by GSU1622 or GSU0226.
- gua [extracellular] + h [extracellular] → gua [cytoplasm] + h [cytoplasm]. guanine transport in via proton symport, encoded by GSU1019.
- h [extracellular] + hxan [extracellular] → h [cytoplasm] + hxan [cytoplasm]. hypoxanthine transport in via proton symport, encoded by GSU1019.
- h [extracellular] + lys-L [cytoplasm] → h [cytoplasm] + lys-L [extracellular]. L-lysine transport out via proton antiport, encoded by GSU1545 or GSU1194 or GSU2777.
- n2 [cytoplasm] ⇌ n2 [extracellular]. nitrogen transport diffusion, no gene assigned.
- for [cytoplasm] + oxa [extracellular] ⇌ for [extracellular] + oxa [cytoplasm]. Oxalate:Formate antiporter, encoded by GSU2490.
- h [extracellular] + pyr [extracellular] ⇌ h [cytoplasm] + pyr [cytoplasm]. pyruvate reversible transport via proton symport, encoded by GSU1068 or GSU2352 or GSU1070.